Organism: Corynebacterium glutamicum (strain R)

Member: 2-succinyl-5-enolpyruvyl-6-hydroxy-3-cyclohexene-1-carboxylate synthase, gene menD (cgR_0570), UniProt A4QBE1, EC 2.2.1.9
  isochorismate + 2-oxoglutarate + H(+) = 5-enolpyruvoyl-6-hydroxy-2-succinyl-cyclohex-3-ene-1-carboxylate + CO2 [RHEA:25593]
  Cofactors: Mg(2+), Mn(2+), thiamine diphosphate
  Evidence for the pathway: by sequence model

Sub-pathway: menaquinol from 1,4-dihydroxy-2-naphthoate
Step 2 of 2: Demethylmenaquinone methyltransferase, gene menG (cgR_0574), UniProt A4QBE5, EC 2.1.1.163
  a 2-demethylmenaquinol + S-adenosyl-L-methionine = a menaquinol + S-adenosyl-L-homocysteine + H(+) [RHEA:42640]
  Function: Methyltransferase required for the conversion of demethylmenaquinol (DMKH2) to menaquinol (MKH2).
  Evidence for the pathway: by sequence model

Pathway: menaquinone biosynthesis (quinol/quinone metabolism) in Corynebacterium glutamicum (strain R).
